Curcumin mediates polyamine metabolism and sensitizes gastrointestinal cancer cells to antitumor polyamine-targeted therapies
Curcumin mediates polyamine metabolism and sensitizes gastrointestinal cancer cells to antitumor polyamine-targeted therapies. Tracy Murray-Stewart, et al. PLoS One. 2018;13(8):e0202677. PMC6107220, F1

(A) Chemical structure of curcumin (diferuloylmethane). (B) Chemical structures of the natural polyamines spermine, spermidine, and putrescine, the polyamine analogue bis(ethyl)norspermine (BENSpm), and the ODC inhibitor difluoromethylornithine (DFMO). (C) The mammalian polyamine pathway: ornithine decarboxylase (ODC) converts ornithine into putrescine, which acquires sequential aminopropyl groups to form spermidine followed by spermine. The aminopropyl group is derived from decarboxylated S-adenosylmethionine (dcSAM), and its addition onto putrescine or spermidine is mediated by spermidine and spermine synthases (SRM and SMS, respectively). Two routes exist for spermine catabolism: (1) it can be oxidized by spermine oxidase (SMOX) to produce spermidine, which is accompanied by H2O2 and aldehyde generation, or (2) it can undergo acetylation by spermidine/spermine N1-acetyltransferase (SSAT). Acetylated spermine is either exported from the cell or oxidized back to spermidine by peroxisomal N1-acetylpolyamine oxidase (PAOX). Spermidine also undergoes this 2-step acetylation/oxidation back to putrescine via an N1-acetylspermidine intermediate.

Automatic matches of the figure's words to Homo sapiens gene names (unchecked): PAOX, SMOX, SRM, SMS
